13-[(2-O-.beta.-D-Glucopyranosyl-.alpha.-D-glucopyranosyl)oxy]kaur-16-en-18-oic acid .beta.-D-glucopyranosyl ester (cpd33865) in ModelSEED biochemistry

formula C38H60O18, charge 0, mass 804.881; SMILES C=C1C[C@@]23CC[C@H]4[C@@](C)(CCC[C@@]4(C)C(=O)O[C@@H]4O[C@H](CO)[C@@H](O)[C@H](O)[C@H]4O)[C@@H]2CC[C@]1(O[C@@H]1O[C@H](CO)[C@@H](O)[C@H](O)[C@H]1O[C@@H]1O[C@H](CO)[C@@H](O)[C@H](O)[C@H]1O)C3; InChIKey UEDUENGHJMELGK-HYDKPPNVSA-N

Synonyms: stevioside

MetaCyc CPD-14504

Formed in:
- UDP-glucose + 13-O-beta-sophorosyl-steviol <=> UDP + 13-[(2-O-.beta.-D-Glucopyranosyl-.alpha.-D-glucopyranosyl)oxy]kaur-16-en-18-oic acid .beta.-D-glucopyranosyl ester (rxn45624)
- UDP-glucose + 1-o-[(5 <=> UDP + H+ + 13-[(2-O-.beta.-D-Glucopyranosyl-.alpha.-D-glucopyranosyl)oxy]kaur-16-en-18-oic acid .beta.-D-glucopyranosyl ester (rxn48409)
Consumed in:
- UDP-glucose + 13-[(2-O-.beta.-D-Glucopyranosyl-.alpha.-D-glucopyranosyl)oxy]kaur-16-en-18-oic acid .beta.-D-glucopyranosyl ester <=> UDP + H+ + 19-O-beta-glucopyranosyl-13-O-(beta-glucopyranosyl(1-2)-beta-glucopyranosyl(1-3))-beta-glucopyranosyl-13-hydroxykaur-16-en-19-oic acid (rxn42881)